MNXR186496: reaction in the MetaNetX namespace

Reaction: N-(2,6-diethylphenyl)-2-chloroacetamide (MNXM128427) + methyl formate (MNXM149108) + 2 Oxidized-ferredoxins (MNXM588581) + H2O (WATER) = 2 H(+) (MNXM1) + alachlor (MNXM40499) + 2 Reduced-ferredoxins (MNXM681091) + O2 (MNXM735438)
Mass and charge balanced.
Compounds:
- N-(2,6-diethylphenyl)-2-chloroacetamide (MNXM128427; chebi:136492), C12H16ClNO, charge 0, SMILES CCC1=CC=CC(CC)=C1NC(=O)CCl
- methyl formate (MNXM149108; chebi:77699), C2H4O2, charge 0, SMILES COC=O
- Oxidized-ferredoxins (MNXM588581; seedM:cpd27757), Fe2S2*8, charge 6, SMILES [*][*][Fe+3]1([*][*])S[Fe+3]([*][*])([*][*])S1
- H2O (WATER; mnx:WATER), H2O, charge 0, SMILES [H]O[H]
- H(+) (MNXM1; mnx:PROTON), H, charge 1, SMILES [H+]
- alachlor (MNXM40499; chebi:2533), C14H20ClNO2, charge 0, SMILES CCC1=CC=CC(CC)=C1N(COC)C(=O)CCl
- Reduced-ferredoxins (MNXM681091; seedM:cpd28082), Fe2S2*8, charge 5, SMILES [*][*][Fe+2]1([*][*])S[Fe+3]([*][*])([*][*])S1
- O2 (MNXM735438; chebi:15379), O2, charge 0, SMILES O=O

The same reaction in each source database:
- ModelSEED rxn45774: O2 + 2 H+ + Alachlor + 2 Reduced-ferredoxins = H2O + 2 Oxidized-ferredoxins + methyl formate + 2-chloro-N-(2,6-diethylphenyl)acetamide
